Recon3D flux-consistent model: Butanoate metabolism
Organism: Homo sapiens
3 reactions and 9 genes.

- Flavin Adenine Dinucleotide Oxidized + Butanoyl Coenzyme A -> Crotonoyl Coenzyme A + Flavin Adenine Dinucleotide Reduced in the mitochondrion. Acyl Coenzyme A Dehydrogenase (Butanoyl Coenzyme A), Mitochondrial (EC 1.3.99.2), encoded by ACAD10 or ACADSB or ACADS or ACADM or ACAD11 or ACAD8 or ACAD9. PMID 2565344. Assume NAD/NADH as acceptors Lumped long-chain acyl-CoA dehydrogenase (EC 1.3.99.13) This reaction is therefore equilivalent to trans-2-enoyl-CoA reductase (NAD) (EC 1.3.1.44)
- Water + Crotonoyl Coenzyme A <-> (R)-3-Hydroxybutanoyl Coenzyme A in the mitochondrion. 3-Hydroxybutyryl Coenzyme A Dehydratase, Mitochondrial (EC 4.2.1.55), encoded by ECHDC2. PMID 9073515. NCD. rat gene that is homologous to the human gene encodes for this activity
- Nicotinamide Adenine Dinucleotide + (R)-3-Hydroxybutyrate <-> Proton + Nicotinamide Adenine Dinucleotide - Reduced + Acetoacetate in the mitochondrion. (R)-3-Hydroxybutanoate:NAD+ Oxidoreductase (EC 1.1.1.30), encoded by BDH1 or BDH1 or BDH1. PMID 1639787, 8679568.